Release of apoptotic factors from the mitochondria

Organism: Homo sapiens
Source: Reactome R-HSA-111457

Apoptotic factors released from the mitochondria promote apoptosis through several different mechanisms. Cytochrome C participates in Apoptosome driven effector caspase activation while SMAC relieves IAP mediated caspase inhibition.
PMID: 12941691, 15077149, 12660240, 10913597

Parent pathway: Apoptotic factor-mediated response

Steps, following the curated links (steps without a link are placed after those that make their inputs):

1. Release of SMAC (DIABLO) from mitochondria
DIABLO [mitochondrial intermembrane space] → DIABLO [cytosol]
Activators (+): Activated BAX,BAK oligomers [mitochondrial outer membrane]
Permeabilization of the outer mitochondrial membrane by pro-apoptotic BCL2 family members BAK and BAX allows release of direct IAP-binding protein with low pI (DIABLO, also known as SMAC) from the mitochondrial intermembrane space into the cytosol (Du C et al, 2000; Arnoult D et al. 2003). When released from mitochondria, DIABLO acts as a natural antagonist of inhibitor of apoptosis proteins (IAPs). DIABLO antagonistic activity is based on its N-terminal tetrapeptide (AVPI) that binds baculoviral IAP repeat (BIR) domains of IAPs, releasing their inhibitory effects on both initiator and effector caspases, thus promoting cell death (Du C et al. 2000; Gao Z et al. 2007). Binding of DIABLO (SMAC) to survivin leads to the inhibition of apoptosis (Song Z et al. 2003).
Where:
  Activated BAX,BAK oligomers = any of Activated BAX, Active oligomeric BAK
  Activated BAX = complex of 2 BAX
  Active oligomeric BAK = complex of 2 BAK1 activated
PMID: 17724022, 12941691, 12660240, 10929711
Follows, from another pathway: Association of Vpr with ANT1 (in Vpr-mediated induction of apoptosis by mitochondrial outer membrane permeabilization); Translocation of tBID to mitochondria (in Activation of BID and translocation to mitochondria); Oligomerization of BAX at the mitochondrial membrane (in Activation, translocation and oligomerization of BAX); Oligomerization of BAK at the mitochondrial membrane (in Activation and oligomerization of BAK protein)
Leads to: step 2
Leads on, in another pathway, to: SMAC, XIAP-regulated apoptotic response; SMAC binds XIAP within apoptosome (in SMAC (DIABLO) binds to IAPs); SMAC binds XIAP:Caspase-3 (in SMAC (DIABLO) binds to IAPs); SMAC (DIABLO) binds XIAP (in SMAC (DIABLO) binds to IAPs); SMAC (DIABLO) binds to IAPs; SMAC binds XIAP:Caspase-7 (in SMAC (DIABLO) binds to IAPs)

2. SMAC (DIABLO) forms dimer
2 DIABLO → SMAC dimer
Location: cytosol
The crystal structure of SMAC(DIABLO) at 2.2A resolution revealed that it homodimerized through an extensive hydrophobic interface and formed an elongated arch shaped quaternary structure (Chai J et al. 2000). Missense mutations that disrupt SMAC (DIABLO) dimeric interface, abrogated the XIAP‑neutralizing function of SMAC (DIABLO), suggesting that SMAC dimerization is essential for its pro‑apoptotic activity (Chai et al. 2000). SMAC (DIABLO) was also found to adopt a tetrameric assembly in solution (Mastrangelo E et al. 2015).
Where:
  SMAC dimer = complex of 2 DIABLO
PMID: 17724022, 10972280, 25650938

3. Release of Cytochrome c from mitochondria
CYCS [mitochondrial intermembrane space] → CYCS [cytosol]
Activators (+): GSDME:cardiolipin [mitochondrial outer membrane] (active unit: GSDME(1-270)) | Activated BAX,BAK oligomers [mitochondrial outer membrane] | GSDMD(1-275):cardiolipin [mitochondrial outer membrane] (active unit: GSDMD(1-275))
Permeabilization of the outer mitochondrial membrane by pro-apoptotic BCL2 family proteins, such as BAK and BAX, allows cytochrome c eflux from the mitochondrial intermembrane space into the cytosol (Arnoult et al. 2003).
Where:
  GSDME:cardiolipin = complex of GSDME(1-270), CL
  CL = cardiolipin
  GSDMD(1-275):cardiolipin = complex of GSDMD(1-275), CL
PMID: 12941691, 12660240
Follows, from another pathway: Association of Vpr with ANT1 (in Vpr-mediated induction of apoptosis by mitochondrial outer membrane permeabilization); Translocation of tBID to mitochondria (in Activation of BID and translocation to mitochondria); Oligomerization of BAX at the mitochondrial membrane (in Activation, translocation and oligomerization of BAX); Oligomerization of BAK at the mitochondrial membrane (in Activation and oligomerization of BAK protein)
Leads on, in another pathway, to: CYCS binds to APAF1 (in Formation of apoptosome); Formation of apoptosome; Cytochrome c-mediated apoptotic response

4. Release of SEPT4 from mitochondria
ARTS (SEPTIN4) [mitochondrial outer membrane] → ARTS (SEPTIN4) [cytosol]
Septin 4 gene (SEPT4) encodes several protein isoforms including SEPT4_i2 (also known as apoptosis-related protein in the TGF-beta signaling pathway (ARTS)) (Larisch S et al. 2000).
ARTS (SEPT4_i2) is a mitochondrial pro-apoptotic tumor suppressor protein (Larisch S et al. 2000; Elhasid et al. 2004; Gottfried Y et al. 2004; Lotan R et al. 2005). Following induction of apoptosis, ARTS rapidly translocates to the cytosol where it binds and inhibits X-linked inhibitor of apoptosis protein (XIAP). ARTS is thought to induce apoptosis by promoting the proteasome-mediated degradation of XIAP and blocking its ability to inhibit caspases (Gottfried Y et al. 2004; Bornstein B et al. 2011; Garrison JB et al. 2011; Reingewertz TH et al. 2011). The release of ARTS from mitochondria and its accumulation in the cytosol appears to be a caspase-independent event (Gottfried Y et al. 2004). The protein level of ARTS is tightly regulated through ubiquitin mediated degradation (Lotan R et al. 2005). The translocation of ARTS (SEPT4) from mitochondria precedes the release of both cytochrome c (CYCS) and SMAC (DIABLO) and leads to degradation of XIAP before the release of SMAC (Edison N et al. 2012).
PMID: 21949740, 21185211, 15029247, 15837787, 11146656, 21695558, 15122323, 21869827
Leads on, in another pathway, to: SEPT4 binds XIAP (in SMAC, XIAP-regulated apoptotic response)

Participating genes (7): BAK1, BAX, CYCS, DIABLO, GSDMD, GSDME, SEPTIN4